Reaction: hexadecanoyl-CoA (MNXM1106160) = Rtotalcoa c (MNXM4801)
Not balanced or not checked.
Compounds:
- hexadecanoyl-CoA (MNXM1106160; chebi:57379), C37H62N7O17P3S, charge -4, SMILES CCCCCCCCCCCCCCCC(=O)SCCNC(=O)CCNC(=O)[C@H](O)C(C)(C)COP(=O)([O-])OP(=O)([O-])OC[C@H]1O[C@@H](N2C=NC3=C2N=CN=C3N)[C@H](O)[C@@H]1OP(=O)([O-])[O-]
- Rtotalcoa c (MNXM4801; biggM:Rtotalcoa), C22H31N7O17P3S*, charge -4, SMILES [*]C(=O)SCCNC(=O)CCNC(=O)[C@H](O)C(C)(C)COP(=O)([O-])OP(=O)([O-])OC[C@H]1O[C@@H](N2C=NC3=C2N=CN=C3N)[C@H](O)[C@@H]1OP(=O)([O-])[O-]

The same reaction in each source database:
- BiGG: Palmitoyl-CoA (n-C16:0CoA) = Rtotalcoa c
- BiGG: Palmitoyl-CoA (n-C16:0CoA) = Rtotal2coa c
- BiGG: Palmitoyl-CoA (n-C16:0CoA) = Rtotal3coa c

Names: R group to palmitate conversion

Source identifiers: BiGG ARTPLM1, BiGG ARTPLM1m, BiGG ARTPLM2, BiGG ARTPLM2m, BiGG ARTPLM3, BiGG ARTPLM3m
MetaNetX MNXR96036
